Reaction: (2R)-2-O-(alpha-D-glucopyranosyl)-3-phospho-glycerate + GDP-alpha-D-mannose = GDP + H(+) + (2R)-2-O-[alpha-D-mannopyranosyl-(1->2)-alpha-D-glucopyranosyl]-3-phospho-glycerate
Mass and charge balanced.

The same reaction in each source database:
- KEGG: GDP-mannose + 2-O-(alpha-D-Glucopyranosyl)-3-phospho-D-glycerate <=> GDP + 2-O-[2-O-(alpha-D-Mannopyranosyl)-alpha-D-glucopyranosyl]-3-phospho-D-glycerate
- MetaCyc: GDP-alpha-D-mannose + 2-O-(alpha-D-glucopyranosyl)-3-phospho-D-glycerate => GDP + 2-[2-O-(alpha-D-mannopyranosyl)-(1->2)-alpha-D-glucopyranosyl]-3-phospho-D-glycerate + H+
- Rhea: (2R)-2-O-(alpha-D-glucopyranosyl)-3-phospho-glycerate + GDP-alpha-D-mannose = (2R)-2-O-[alpha-D-mannopyranosyl-(1->2)-alpha-D-glucopyranosyl]-3-phospho-glycerate + GDP + H(+)
- ModelSEED: GDP-mannose + 2-O-(alpha-D-Glucopyranosyl)-3-phospho-D-glycerate = GDP + 2-O-[2-O-(alpha-D-Mannopyranosyl)-alpha-D-glucopyranosyl]-3-phospho-D-glycerate
- ModelSEED: GDP-mannose + 2-O-(alpha-D-Glucopyranosyl)-3-phospho-D-glycerate = GDP + 2-[2-O-(alpha-D-mannopyranosyl)-alpha-D-glucopyranosyl]-3-phospho-D-glycerate

Names: GDP-mannose:2-O-(alpha-D-glucosyl)-3-phospho-D-glycerate 2-O-alpha-D-mannosyltransferase; mannosylflucosyl-3-phosphoglycerate synthase; R09667; mannosylglucosyl-3-phosphoglycerate synthase; MggA; RXN-12029.c
EC numbers: 2.4.1.270 (mannosylglucosyl-3-phosphoglycerate synthase)
Source identifiers: KEGG R09667, MetaCyc RXN-12029, Rhea 31323, ModelSEED rxn16510, ModelSEED rxn22324
MetaNetX MNXR113081
